MNXR183710: carotene epsilon-hydroxylase

Reaction: Reduced flavin (MNXM728242) + (6'R)-beta,epsilon-carotene (MNXM731660) + O2 (MNXM735438) = Flavin (MNXM729101) + alpha-cryptoxanthin (MNXM735277) + H2O (WATER)
Not balanced or not checked.
Compounds:
- Reduced flavin (MNXM728242; seedM:cpd21035), C12H11N4O2*, charge 0, SMILES [*]N1C2=CC(C)=C(C)C=C2NC2C(=O)NC(=O)N=C21
- (6'R)-beta,epsilon-carotene (MNXM731660; chebi:35147), C40H56, charge 0, SMILES CC1=CCCC(C)(C)[C@H]1/C=C/C(C)=C/C=C/C(C)=C/C=C/C=C(C)/C=C/C=C(C)/C=C/C1=C(C)CCCC1(C)C
- O2 (MNXM735438; chebi:15379), O2, charge 0, SMILES O=O
- Flavin (MNXM729101; seedM:cpd11630), C12H9N4O2*, charge 0, SMILES [*]N1C2=CC(C)=C(C)C=C2N=C2C(=O)NC(=O)N=C21
- alpha-cryptoxanthin (MNXM735277; metacycM:CPD-7421), C40H56O, charge 0, SMILES CC1=C[C@@H](O)CC(C)(C)C1/C=C/C(C)=C/C=C/C(C)=C/C=C/C=C(C)/C=C/C=C(C)/C=C/C1=C(C)CCCC1(C)C
- H2O (WATER; mnx:WATER), H2O, charge 0, SMILES [H]O[H]
EC numbers: 1.14.14.158 (carotene epsilon-hydroxylase)

The same reaction in each source database:
- ModelSEED rxn40860: O2 + alpha-Carotene + Reduced flavin = H2O + H+ + Flavin + alpha-Cryptoxanthin
